MRGPRX3 (MAS-related GPR, member X3)
Signalling relations curated in SPIKE. Organism: Homo sapiens.

- Member of: Rhodopsin-delta (family)